Benzene
Gallus gallus, Comparative Toxicogenomics Database, MeSH D001554

Benzene results in decreased activity of protein:
- MYB (PMID 15541759)
